Rap1 GTPase-GDP dissociation stimulator 1 (gene RAP1GDS1, UniProt P52306, HMDBP01779, locus 4q23-q25); also called Exchange factor smgGDS, SMG GDS protein, SMG P21 stimulatory GDP/GTP exchange protein

Organism: Homo sapiens
General function: Involved in binding
Specific function: Stimulates GDP/GTP exchange reaction of a group of small GTP-binding proteins (G proteins) including Rap1a/Rap1b, RhoA, RhoB and KRas, by stimulating the dissociation of GDP from and the subsequent binding of GTP to each small G protein
Domains: Arm (PF00514)

Associated metabolites:
Guanosine triphosphate; ryanodine

Gene Ontology:
Function: binding

References:
PMID 15815621, PMID 15489334, PMID 19608861, PMID 1549351, PMID 11948427